SLC9A4
Type: protein
Organism: Homo sapiens
Identifier: Q6AI14
Protein name: Sodium/hydrogen exchanger 4

Targets:
SLC9A4 up-regulates the quantity of sodium(1+) (chemical) by relocalization. PMID 31507243
SLC9A4 down-regulates the quantity of hydron (chemical) by relocalization. PMID 31507243